# capsule polysaccharide biosynthesis locus of Acinetobacter baumannii BAL_309 (PUL0629)

Experimentally studied polysaccharide utilization locus (dbCAN-PUL).
Substrate: capsule polysaccharide
Direction: biosynthesis
Organism: Acinetobacter baumannii BAL_309
Genome: MN148383.1, 1-25336
Loci: 
Evidence: sugar utilization assay, NMR, Smith degradation, mass spectrometry, sequence homology analysis
PMID: 33159946
CAZyme families: GT2|GT2
Paper: Involvement of a multifunctional rhamnosyltransferase in the synthesis of three related Acinetobacter baumannii capsular polysaccharides, K55, K74 and K85. 33159946, Int J Biol Macromol. 2021 Jan 1;166:1230-1237. doi: 10.1016/j.ijbiomac.2020.11.005. Epub 2020 Nov 4.

KL55, KL74, and KL85 capsular polysaccharide (CPS) biosynthesis loci in Acinetobacter baumannii BAL_204, BAL_309, and LUH5543 genomes, respectively, are related and each contains genes for l-Rhap and d-GlcpA synthesis. The CPSs were isolated and studied by sugar analysis, Smith degradation, and (1)H and (13)C NMR spectroscopy. The K55 and K74 CPSs are built up of branched octasaccharide repeats (K units) containing one residue each of d-GlcpA and d-GlcpNAc and six residues of l-Rhap. The K55 unit differs from the K74 unit in the linkage between D-GlcpA and an l-Rhap residue in the K unit (1 --> 3 versus 1 --> 2) and linkage between K units. However, most K units in the isolated K74 CPS were modified by beta-elimination of a side-chain alpha-l-Rhap-(1 --> 3)-alpha-l-Rhap disaccharide from position 4 of GlcA to give 4-deoxy-l-threo-hex-4-enuronic acid (1:~3 ratio of intact and modified units). The K85 CPS has a branched heptasaccharide K unit similar to the K74 unit but with one fewer alpha-l-Rhap residue in the side chain. In contrast to previous findings on A. baumannii CPSs, each K locus includes fewer glycosyltransferase (Gtr) genes than the number required to form all linkages in the K units. Hence, one Gtr appears to be multifunctional catalysing formation of two 1 --> 2 and one 1 --> 3 linkages between the l-Rha residues.

Genes in order:

wzc, 1-2184 (-): transporter, TC 8.A.3.3.2
wzb, 2203-2631 (-)
wza, 2636-3736 (-): transporter, TC 1.B.18.3.1
gna, 4092-5366 (+)
gtr110, 5396-6259 (+)
gtr79, 6252-7205 (+): CAZyme, GT2 + GT2_Glycos_transf_2
wzx, 7202-8449 (+)
ugd4, 8466-9629 (+)
rmlB, 9648-10715 (+)
rmlD, 10718-11611 (+)
rmlA, 11608-12498 (+)
rmlC, 12488-13039 (+)
gtr145, 13043-14128 (+)
wzy, 14157-15395 (+)
gtr112, 15433-16332 (+)
gtr82, 16344-17150 (+)
itrA3, 17191-17793 (+): transporter, TC 9.B.18.1.2
galU, 17824-18699 (+)
ugd, 18717-19979 (+)
gpi, 19976-21655 (+)
pgt1, 22097-23938 (+)
pgm, 23966-25336 (-)